Polypeptide chain elongation in Methylobacterium radiotolerans (strain ATCC 27329 / DSM 1819 / JCM 2831 / NBRC 15690 / NCIMB 10815 / 0-1)

Class: Protein biosynthesis

Member: Elongation factor P, gene efp (Mrad2831_2738), UniProt B1M2B1
  Location: Cytoplasm
  Function: Involved in peptide bond synthesis. Stimulates efficient translation and peptide-bond synthesis on native or reconstituted 70S ribosomes in vitro. Probably functions indirectly by altering the affinity of the ribosome for aminoacyl-tRNA, thus increasing their reactivity as acceptors for peptidyl transferase.
  Evidence for the pathway: by sequence model
